EC 3.1.2.14: oleoyl-[acyl-carrier-protein] hydrolase

Reaction catalysed:
- (9Z)-octadecenoyl-[ACP] + H2O = (9Z)-octadecenoate + holo-[ACP] + H(+)
Other names: acyl-[acyl-carrier-protein] hydrolase; S-acyl fatty acid synthase thioesterase
Comments:
- Acts on [acyl-carrier-protein] thioesters of fatty acids from C12 to C18, but the derivative of oleic acid is hydrolyzed much more rapidly than any other compound tested.
Class: Hydrolases (EC 3.-.-.-) > Acting on ester bonds (EC 3.1.-.-) > Thiolester hydrolases (EC 3.1.2.-)
Rhea reactions: (9Z)-octadecenoyl-[ACP] + H2O = (9Z)-octadecenoate + holo-[ACP] + H(+) (RHEA:15057); tetradecanoyl-[ACP] + H2O = tetradecanoate + holo-[ACP] + H(+) (RHEA:30123); hexadecanoyl-[ACP] + H2O = hexadecanoate + holo-[ACP] + H(+) (RHEA:41932)
Pathways recorded on its proteins:
- Lipid metabolism; fatty acid biosynthesis (5)
- Secondary metabolite biosynthesis (4)
- Mycotoxin biosynthesis (2)
- Mycotoxin biosynthesis; aflatoxin biosynthesis (1)
- Mycotoxin biosynthesis; sterigmatocystin biosynthesis (1)
- Mycotoxin biosynthesis; HC-toxin biosynthesis (1)

Swiss-Prot proteins (27 in 21 organisms):
- Anas platyrhynchos (Mallard) (Anas boschas): P00633
- Arabidopsis thaliana (Mouse-ear cress): FATA (Q42561), FATA2 (Q9SV64)
- Aspergillus nidulans (strain FGSC A4 / ATCC 38163 / CBS 112.46 / NRRL 194 / M139) (Emericella nidulans): atnM (Q5AV07), pkiC (A0A1U8QK63), stcK (Q00706)
- Aspergillus oryzae (strain ATCC 42149 / RIB 40) (Yellow koji mold): oryfasB (Q2TXG3)
- Aspergillus parasiticus (strain ATCC 56775 / NRRL 5862 / SRRC 143 / SU-1): aflB (Q8TGA1)
- Bos taurus (Bovine): FASN (Q71SP7)
- Candida albicans (Yeast): FAS1 (P34731)
- Cochliobolus carbonum (Maize leaf spot fungus) (Bipolaris zeicola): TOXC (Q92215)
- Coriandrum sativum (Coriander) (Chinese parsley): FATA (Q42712)
- Dothistroma septosporum (strain NZE10 / CBS 128990) (Red band needle blight fungus) (Mycosphaerella pini): hexB (M2XHU6)
- Escherichia coli (strain K12): tesA (P0ADA1)
- Escherichia coli O6:H1 (strain CFT073 / ATCC 700928 / UPEC): tesA (P0ADA2)
- Gallus gallus (Chicken): FASN (P12276)
- Gibberella zeae (strain ATCC MYA-4620 / CBS 123657 / FGSC 9075 / NRRL 31084 / PH-1) (Wheat head blight fungus) (Fusarium graminearum): FG00037 (I1S489)
- Homo sapiens (Human): FASN (P49327), OLAH (Q9NV23)
- Monascus ruber (Mold): pigK (A0A1C8AX29)
- Mus musculus (Mouse): Fasn (P19096), Olah (Q8R197)
- Rattus norvegicus (Rat): Fasn (P12785), Olah (P08635)
- Saccharomyces cerevisiae (strain ATCC 204508 / S288c) (Baker's yeast): FAS1 (P07149)
- Schizosaccharomyces pombe (strain 972 / ATCC 24843) (Fission yeast): fas1 (Q9UUG0)
- Yarrowia lipolytica (strain CLIB 122 / E 150) (Yeast) (Candida lipolytica): FAS1 (P34229)
